Reaction: Peptides-holder (MNXM1091371) + an activated factor B (MNXM15669) = a limulus clotting factor B (MNXM12113) + H2O (WATER)
Not balanced or not checked.
Compounds:
- Peptides-holder (MNXM1091371; seedM:cpd36163), C2H3NO2*2, charge 0, SMILES [*][NH2+][C@@H]([*])C(=O)[O-]
- an activated factor B (MNXM15669; metacycM:Activated-Factor-B)
- a limulus clotting factor B (MNXM12113; metacycM:LIMULUS-CLOTTING-FACTOR-B)
- H2O (WATER; mnx:WATER), H2O, charge 0, SMILES [H]O[H]

The same reaction in each source database:
- ModelSEED: H2O + LIMULUS-CLOTTING-FACTOR-B = Activated-Factor-B + Peptides-holder

Names: limulus clotting factor C
EC numbers: 3.4.21.84 (limulus clotting factor C)
Source identifiers: ModelSEED rxn47811
MetaNetX MNXR187651
